Diagram representing the main metabolic pathways in the wt strain and the regulation effect of VjbR and BabR
Global Analysis of Quorum Sensing Targets in the Intracellular Pathogen Brucella melitensis 16 M. Sophie Uzureau, et al. J Proteome Res. 2010 Jun 4;9(6):3200-3217. PMC2880877, Figure 1

Diagram representing the main metabolic pathways in the wt strain and the regulation effect of VjbR and BabR. Pentose-P, pentose phosphate pathway; TCA, tricarboxylic acid cycle; G1P, glycerol-1-P; F6P, fructose-6-P; Ga3P, glyceraldehyde-3-P; 3PG, 3-P-glycerate; PYR, pyruvate; OXA, oxaloacetate; ISO, isocitrate; SUC; succinate; GLU, glutamate; Bile salt, glycocholate or taurocholate. Red lines/arrows represent repressed pathways while green lines/arrows represent activated pathways by the regulator. a.a., amino acid.
